# E4f1 (E4F transcription factor 1)

Organism: Mus musculus
Source: TRRUST v2
Content: regulatory links found by sentence-based text mining and checked by hand

Activated targets (1):
- Ids (iduronate 2-sulfatase): PMID 20231279

Repressed targets (1):
- Ccna2 (cyclin A2): PMID 11283272
